A compound

## Properties
* Formula: HSR

Name of this compound: Thiol-containing reductant
KEGG compound C16736
Also called: R'-SH

## Comment
* Generic compound in reaction hierarchy

## Cross-references
* PubChem:
* ChEBI:
